Pathway figure: Metabolic and regulatory adaptations of Staphylococcus epidermidis to host stresses
Paper: Metabolic and regulatory adaptations of Staphylococcus epidermidis to host stresses. Sandra M Carvalho, et al. FEMS Microbiol Rev. 2026;50(NA). PMC13007877, F5

Caption: Staphylococcus epidermidis major metabolic pathways that are activated during aerobic, anaerobic, and fermentative conditions and their association with production of PIA, a major exopolysaccharide of the biofilm matrix associated to its invasive phenotype. Abbreviations of metabolites and enzymes: acetate kinase (AckA), acetyl-coenzyme A (AcCoA), Embden-Meyerhof-Parnas (EMP), fructose-6-phosphate (F6P), glucose (Glc), glucose 6-phosphate (G6P), glucosamine 1-phosphate (GlcN-1P), glucosamine 6-phosphate (GlcN-6P), S. epidermidis glucose permease (GlcPSe), lactate dehydrogenase (Ldh), pyruvate dehydrogenase complex (PDHc), pyruvate formate-lyase (Pfl), polysaccharide intercellular adhesion (PIA), glucose phosphoenolpyruvate phosphotransferase system (PtsG), phosphotransacetylase (Pta), pentose phosphate (PPP), pyruvate (Pyr), tricarboxylic acid (TCA), UDP-N-acetylglucosamine (UDP-GlcNAc)
